Pathway: beta-alanine biosynthesis
Organism: Caenorhabditis briggsae

Class: Amino-acid biosynthesis

Member: Dihydropyrimidine dehydrogenase [NADP(+)], gene dpyd-1, UniProt A8XKG6, EC 1.3.1.2
  uracil + NADPH + H(+) => 5,6-dihydrouracil + NADP(+) [RHEA:18093]
  thymine + NADPH + H(+) => 5,6-dihydrothymine + NADP(+) [RHEA:58284]
  Cofactors: FAD, FMN, [4Fe-4S] cluster
  Location: Cytoplasm, cytosol
  Function: Catalyzes the reduction of uracil and thymine in the initial step of reductive pyrimidine catabolism, a pathway that yields beta-alanine from uracil and beta-aminoisobutyrate from thymine (By similarity). Also capable of degrading the chemotherapeutic drug 5-fluorouracil (By similarity).
  Evidence for the pathway: by similarity
